# Isofebrifugine
KEGG compound C10698

Properties
* Formula: C16H19N3O3
* Exact mass: 301.1426
* Mol weight: 301.34

Cross-references
* CAS: 32434-44-9
* PubChem: 12881
* KNApSAcK: C00002175
* NIKKAJI: J1.053.613H J916.058B
